BEND6: pathway-derived functional interactions
Reactome functional interaction network. Organism: Homo sapiens.

- BEND6 is acted on by [expression control] E2F1.